HED1 (SGD:S000113613)
Organism: Saccharomyces cerevisiae S288C
Type: Gene Ontology causal activity model

Annotated activities:
- HED1 has enzyme inhibitor activity [direct assay: PMID 18347097]
- HED1 has enzyme inhibitor activity; input RAD51 [mutant phenotype: PMID 27483004]
- HED1 acts in synaptonemal complex assembly [genetic interaction: PMID 24367271]
- HED1 acts in negative regulation of DNA recombinase mediator complex assembly [direct assay: PMID 18347097]
- HED1 acts in negative regulation of mitotic recombination [genetic interaction: PMID 16818607]
Other statements:
- HED1 (located in condensed nuclear chromosome) [direct assay: PMID 16818607]